Pathway: dimethylallyl diphosphate biosynthesis
Organism: Azoarcus olearius

Class: Isoprenoid biosynthesis

Sub-pathway: dimethylallyl diphosphate from (2E)-4-hydroxy-3-methylbutenyl diphosphate
Step 1 of 1: 4-hydroxy-3-methylbut-2-enyl diphosphate reductase, gene ispH (azo1202), UniProt A1K4R4, EC 1.17.7.4
  isopentenyl diphosphate + 2 oxidized [2Fe-2S]-[ferredoxin] + H2O = (2E)-4-hydroxy-3-methylbut-2-enyl diphosphate + 2 reduced [2Fe-2S]-[ferredoxin] + 2 H(+) [RHEA:24488]
  dimethylallyl diphosphate + 2 oxidized [2Fe-2S]-[ferredoxin] + H2O = (2E)-4-hydroxy-3-methylbut-2-enyl diphosphate + 2 reduced [2Fe-2S]-[ferredoxin] + 2 H(+) [RHEA:24825]
  Cofactors: [4Fe-4S] cluster
  Evidence for the pathway: by sequence model
